Caption: Activation of the β2AR with isoproterenol increases cAMP with subsequent PKA activation. PKA then phosphorylates and activates CFTR, which controls the activity of an ATP conduit in the erythrocyte membrane. Increases in cAMP associated with activation of the β2AR are regulated by the activities of both PDE2 and PDE4. Similarly, activation of the IPR by iloprost results in increases in cAMP, which activate ATP release from the erythrocyte. However, in the case of the IPR signaling pathway, increases in cAMP are regulated by the activity of PDE3. Increases in cAMP not associated with activation of either the β2AR or IPR activate EPACs which inhibit ATP release from the erythrocyte. Abbreviations: β2AR – β2 adrenergic receptor; Gs – the heterotrimeric G protein, Gs; α, β and γ – G protein subunits; PDE – phosphodiesterase; ATP – adenosine triphosphate; cAMP cyclic adenosine monophosphate; AMP – adenosine monophosphate; AC – adenylyl cyclase; PKA – protein kinase A; CFTR – cystic fibrosis transmembrane conductance regulator; ? – unknown ATP conduit; + – activation; IPR – prostacyclin receptor; EPACs -exchange proteins activated by cAMP
Paper: Inhibition of ATP release from Erythrocytes: A role for EPACs and PKC. Shaquria P. Adderley, et al. Microcirculation. ;18(2):128-135. PMC3034780, Figure 6
Pathway figure: Activation of the B2AR with isoproterenol increases cAMP with subsequent PKA activation
